Candidate Homo sapiens genes, from OCR of the figure and alias matching: CCR1

Caption: Summary of the role of the control network and signal transduction-dependent pathways in responses to biotic stress and abiotic stress in apple. Under salt stress, MdPAT16 participates in the regulation of the MdCIPK13-regulated salt stress response and sugar accumulation through the palmitoylation of MdCBL1. Under drought stress, the MdHSP90-MdHSFA8a complex dissociates, and the released MdHSFA8a interacts with the AP2/ERF family transcription factor MdRAP2.12, thereby activating the activities of the related structural genes in the downstream flavonoid pathway. MdWRKY31 participates in the ABA signaling pathway by inhibiting the transcriptional activity of MdRAV1 to enhance the transcriptional activity of MdABI3 and MdABI4. The MdMEK2-MdMPK6-MdWRKY17-MdSUFB signaling pathway stabilizes the chlorophyll content in the leaves of apple plants under moderate drought stress. Cold stress mediated by ICE-CBF-COR is induced by transcription factors such as BBX, MYB, and bHLH. PAT16: protein palmitoyl transferase 16; CBL1: calcineurin B-like 1; CIPK13: CBL-interacting protein kinase; SUT2.2: sucrose transporter 2.2; HSP90: heat shock protein; HSFA8a: heat shock factor A8a; RAP2.12: RELATED TO APETALA 2.12; FLS: flavonol synthase; RAV1: related to ABI3/VP1 1; ABA3, 4: molybdenum cofactor sulfurase 3,4; MEK2: mitogen-activated protein kinase 2; MPK6: mitogen-activated protein kinase 6; SUFB: sulfur mobilization B; ICE: inducer of CBF expression; BBX7: B-Box protein 7; bHLH1: basic helix-loop-helix 1; MYB88/124: V-myb avian myeloblastosis viral oncogene homolog 88/124; CBFs: C-repeat binding factors; CORs: cold-responsive genes.
Paper: Root Breeding in the Post-Genomics Era: From Concept to Practice in Apple. Zhou Zhou, et al. Plants (Basel). 2022 Jun;11(11):1408. PMC9182997, F1
Pathway figure: Root Breeding in the Post-Genomics Era: From Concept to Practice in Apple
